The inhibition of Myt1 in the meiotic and mitotic cell cycles in Xenopus
The Polo-like kinase Plx1 interacts with and inhibits Myt1 after fertilization of Xenopus eggs. Daigo Inoue, et al. EMBO J. 2005 Mar 9;24(5):1057-1067. PMC554120, F8

Model for the inhibition of Myt1 in the meiotic and mitotic cell cycles in Xenopus. In the meiotic cell cycle, p90rsk, the downstream kinase of the Mos–MAPK pathway, interacts with and phosphorylates Myt1, thereby inhibiting its activity. During this period, Myt1 is also phosphorylated on the Plx1-docking site (Thr478) by Cdc2, but its interaction with Plx1 is largely inhibited by p90rsk-mediated phosphorylation. After fertilization, however, p90rsk is inactivated due to the degradation of Mos, allowing Myt1 to interact with Plx1 via the Cdc2-phosphorylated Thr478 residue. Consequently, in embryonic mitosis, Plx1 can phosphorylate Myt1 (at as-yet-unidentified sites) and thereby inhibit its activity. The inhibition of the Plx1–Myt1 interaction in the meiotic cell cycle may allow a preferential binding of Plx1 to Cdc25C, resulting in strong activation and maintenance of Cdc2 activity during oocyte maturation. In the mitotic cell cycles, however, Plx1 may play a key role in the amplification loop of Cdc2 activation through both Cdc25C activation and Myt1 inhibition. KD, kinase domain; PBD, Polo-box domain; phosphorylation. See also Discussion.

Possible Homo sapiens genes, matched automatically to the figure's text: CDC25C, MOS, MYT1
